Phosphoethanolamine/phosphocholine phosphatase (PHOSPHO1, UniProt Q8TCT1)

Organism: Homo sapiens
Cofactors: Magnesium
EC: 3.1.3.75

Function:
Phosphatase that has a high activity toward phosphoethanolamine (PEA) and phosphocholine (PCho). Involved in the generation of inorganic phosphate for bone mineralization.

Reactions catalysed:
Phosphorylcholine => Choline